Structure and mechanism of TLR4, highlighting both MyD88-dependent and MyD88-independent pathways
Role of TLRs as signaling cascades to combat infectious diseases: a review. Md. Salauddin, et al. Cell Mol Life Sci. 2025 Dec;82(1). PMC11923325, F2

Structure and mechanism of TLR4, highlighting both MyD88-dependent and MyD88-independent pathways. Two pathways are facilitated by stimulation of Toll-like receptor 4 (TLR4): the MyD88 (myeloid differentiation primary-response protein 88)-dependent pathway and the MyD88-independent pathway. The early stage of nuclear factor-κB (NF-κB) activation, which results in the synthesis of inflammatory cytokines, is involved in the MyD88-dependent pathway. IFN-regulatory factor (IRF3) and the late phase of NF-κB activation are both activated by the MyD88-independent pathway, which results in the synthesis of IFN-β and the expression of IFN-inducible genes

Candidate Homo sapiens genes, from OCR of the figure and alias matching: MYD88, TLR4, IRF3
